Galactose metabolism in Clostridium acetobutylicum (strain ATCC 824 / DSM 792 / JCM 1419 / IAM 19013 / LMG 5710 / NBRC 13948 / NRRL B-527 / VKM B-1787 / 2291 / W)

Class: Carbohydrate metabolism

Member: Galactokinase, gene galK (CA_C2959), UniProt Q97EZ6, EC 2.7.1.6
  alpha-D-galactose + ATP = alpha-D-galactose 1-phosphate + ADP + H(+) [RHEA:13553]
  Location: Cytoplasm
  Function: Catalyzes the transfer of the gamma-phosphate of ATP to D-galactose to form alpha-D-galactose-1-phosphate (Gal-1-P).
  Evidence for the pathway: by sequence model
Member: Galactose-1-phosphate uridylyltransferase, gene galT (CA_C2961), UniProt Q97EZ4, EC 2.7.7.12
  alpha-D-galactose 1-phosphate + UDP-alpha-D-glucose = alpha-D-glucose 1-phosphate + UDP-alpha-D-galactose [RHEA:13989]
  Location: Cytoplasm
  Evidence for the pathway: by sequence model
